Organism: Homo sapiens
EC: 2.7.7.7
Location: Nucleus
General function: Involved in damaged DNA binding
Specific function: DNA polymerase specifically involved in DNA repair. Plays an important role in translesion synthesis, where the normal high-fidelity DNA polymerases cannot proceed and DNA synthesis stalls. Depending on the context, it inserts the correct base, but causes frequent base transitions, transversions and frameshifts. Lacks 3'-5' proofreading exonuclease activity. Forms a Schiff base with 5'-deoxyribose phosphate at abasic sites, but does not have lyase activity.
Domains: IMS (PF00817), IMS_HHH (PF11798)

Reactions:
Deoxynucleoside triphosphate + DNA(n) = Pyrophosphate + DNA(n + 1) (experimental data)

Associated metabolites:
Magnesium; Manganese; Pyrophosphate; dCTP; Thymidine 5'-triphosphate; dGTP; Deoxyadenosine triphosphate; Phosphate; Schiff base

Pathways:
Fanconi anemia pathway (map03460)

Gene Ontology:
Biological process: DNA replication; nucleotide-excision repair, DNA gap filling
Cellular component: nucleus
Function: damaged dna binding; dna-directed dna polymerase activity; catalytic activity; transferase activity; transferase activity, transferring phosphorus-containing groups; nucleic acid binding; dna binding; dna polymerase activity; binding; nucleotidyltransferase activity
Molecular function: damaged DNA binding; metal ion binding; DNA-directed DNA polymerase activity
Process: metabolic process; macromolecule metabolic process; cellular macromolecule metabolic process; dna metabolic process; dna repair

References:
PMID 14702039, PMID 15489334, PMID 18187866, PMID 14630940, PMID 10620008, PMID 10518552, PMID 11024016, PMID 12145297, PMID 12414988, PMID 11784855, PMID 12444249, PMID 12952891, PMID 15533436, PMID 15296733

Protein: DNA polymerase kappa (gene POLK, UniProt Q9UBT6, HMDBP00965, locus 5q13); also called DINB protein, DINP